Caption: (A) In response to pheromone, Ste18 is rapidly phosphorylated at its N-terminal tail (P-lollipop). Ste5 is simultaneously phosphorylated via negative feedback controlled by Fus3/Ste5FBD docking (P-lollipops). Together, this constitutes a phospho-inhibitory system that prevents otherwise rapid Ste5/PM association. While not shown outright here, previous work implicates pheromone-stimulated expression of Ptc1 phosphatase and removal of inhibitory phosphorylation on Ste5 as the inhibition release () (dashed orange box). Consequently, the mating pathway is activated with a kinetic delay, as evident by the slower rate of Ste5 association at the membrane and delayed peak activation of Fus3.(B) Cells engineered to prevent activation of the Ste18/Ste5 system (Ste183A/Ste5ND) respond ~6 times faster with ~4 times greater intensity than observed in wild-type cells—a response that demonstrates synergy between the two phospho-regulatory elements (phosphorylated Ste18 and Ste5) in the system.
Paper: Negative Feedback Phosphorylation of Gγ Subunit Ste18 and the Ste5 Scaffold Synergistically Regulates MAPK Activation in Yeast. Shilpa Choudhury, et al. Cell Rep. 2018 May 1;23(5):1504-1515. PMC5987779, F7
Pathway figure: Negative Feedback Phosphorylation of GG Subunit Ste18 and the Ste5 Scaffold Synergistically Regulates MAPK Activation in Yeast
